fliDST
Escherichia coli K-12 MG1655, RegulonDB 14.5

Location: 2003872-2006078, forward strand
Promoter sequences: the transcription start is the capital letter

Genes in order:
1. fliD (b1924): flagellar filament capping protein
2. fliS (b1925): flagellar biosynthesis protein FliS
3. fliT (b1926): flagellar biosynthesis protein FliT

Transcription units:
- fliD, fliS, fliT, from promoter fliDp1 (sigma28). Unrated evidence, PMID 31271063.
- fliD, fliS, fliT, from promoter fliDp2 (sigma70), start -55 from fliD, sequence ttttctctgccccttattcccgctattaaaaaaaacaattaaacgtaaactttgcgcaatTcagaccgataaccccggtat; activated by FlhDC; ends at a mapped terminator. Weak evidence, PMID 15941987, 7551038, 1527488, 31271063.
